YPR196W (SGD:S000006400)
GO-CAM causal activity model. Organism: Saccharomyces cerevisiae S288C.

Annotated activities:
- YPR196W acts in regulation of DNA-templated transcription [sequence alignment: PMID 20471265]
- YPR196W has sequence-specific DNA binding [high throughput direct assay: PMID 19111667]
- YPR196W has zinc ion binding [automatically integrated combinatorial: PMID 30358795]
Other statements:
- YPR196W has no recorded location [no data found: GO_REF:0000015]